CDKN1C: pathway-derived functional interactions
Reactome functional interaction network. Organism: Homo sapiens.

CDKN1C is acted on by [expression control] CTCF, MYBL2, SP1.